cytidine(839) in 12S rRNA + S-adenosyl-L-methionine = N(4)-methylcytidine(839) in 12S rRNA + S-adenosyl-L-homocysteine + H(+)
Rhea reaction RHEA:62524

Left side:
- cytidine(839) in 12S rRNA: GENERIC:16110; reactive part CMP residue (CHEBI:82748, position 839)
- S-adenosyl-L-methionine [S-adenosyl-L-methionine zwitterion]: CHEBI:59789; formula C15H23N6O5S, charge 1; SMILES C[S+](CC[C@H]([NH3+])C(=O)[O-])C[C@H]1O[C@@H](n2cnc3c(N)ncnc32)[C@H](O)[C@@H]1O
Right side:
- N(4)-methylcytidine(839) in 12S rRNA: GENERIC:16109; reactive part N(4)-methylcytidine 5'-phosphate residue (CHEBI:74506, position 839)
- S-adenosyl-L-homocysteine [S-adenosyl-L-homocysteine zwitterion]: CHEBI:57856; formula C14H20N6O5S, charge 0; SMILES Nc1ncnc2c1ncn2[C@@H]1O[C@H](CSCC[C@H]([NH3+])C(=O)[O-])[C@@H](O)[C@H]1O
- H(+) [hydron]: CHEBI:15378; formula H, charge 1; SMILES [H+]
Reaction SMILES (left to right): *O[C@H]1[C@@H](O)[C@H](N2C=CC(N)=NC2=O)O[C@@H]1COP(*)(=O)[O-].C[S+](CC[C@H]([NH3+])C(=O)[O-])C[C@H]1O[C@@H](N2C=NC3=C2N=CN=C3N)[C@H](O)[C@@H]1O>>*O[C@H]1[C@@H](O)[C@H](N2C=CC(NC)=NC2=O)O[C@@H]1COP(*)(=O)[O-].NC1=NC=NC2=C1N=CN2[C@@H]1O[C@H](CSCC[C@H]([NH3+])C(=O)[O-])[C@@H](O)[C@H]1O.[H+]
Status: approved, chemically balanced.
Gene Ontology function: GO:0071424 rRNA (cytosine-N4-)-methyltransferase activity
Specific form of: a cytidine in rRNA + S-adenosyl-L-methionine = an N(4)-methylcytidine in rRNA + S-adenosyl-L-homocysteine + H(+) (RHEA:62520)

Enzymes curated in Swiss-Prot (4 proteins, 4 organisms):
- Homo sapiens (Human): METTL15, 12S rRNA N(4)-cytidine methyltransferase METTL15 (A6NJ78; physiological direction left-to-right; experimental; PMID:31665743, PMID:32371392)
- Bos taurus (Bovine): METTL15, 12S rRNA N(4)-cytidine methyltransferase METTL15 (A0JN95; physiological direction left-to-right; by similarity)
- Mus musculus (Mouse): Mettl15, 12S rRNA N(4)-cytidine methyltransferase METTL15 (Q9DCL4; physiological direction left-to-right; by similarity)
- Pongo abelii (Sumatran orangutan) (Pongo pygmaeus abelii): METTL15, 12S rRNA N(4)-cytidine methyltransferase METTL15 (Q5R5T5; physiological direction left-to-right; by similarity)

Literature: PMID:31665743
